A KEGG ortholog group

## Functional classification
  KEGG Orthology (KO) > Not Included in Pathway or Brite > Unclassified: metabolism > Enzymes with EC numbers
  Enzymes > 2. Transferases > 2.6  Transferring nitrogenous groups > 2.6.1  Transaminases > 2.6.1.122  this ortholog

Name of this ortholog: UDP-N-acetyl-3-dehydro-alpha-D-glucosamine 3-aminotranferase
KEGG ortholog K20084
Symbol: gnnB
EC: 2.6.1.122

## Cross-references
  COG: COG0399

## References
  Sweet CR et al. Oxidation and transamination of the 3"-position of UDP-N-acetylglucosamine by enzymes from Acidithiobacillus ferrooxidans. Role in the formation of lipid a molecules with four amide-linked acyl chains. J Biol Chem 279:25400-10 (2004) PMID:15044494
